Ortholog: 1,2-dihydroxy-3,5-cyclohexadiene-1,4-dicarboxylate dehydrogenase
KEGG ortholog K18076
Symbol: tphB
EC: 1.3.1.53

## Reactions catalysed
(3S,4R)-3,4-Dihydroxycyclohexa-1,5-diene-1,4-dicarboxylate + NAD+ <=> 3,4-Dihydroxybenzoate + CO2 + NADH + H+ (R01633)

## Pathways
Polycyclic aromatic hydrocarbon degradation (map00624)
Metabolic pathways (map01100)
Microbial metabolism in diverse environments (map01120)
Degradation of aromatic compounds (map01220)

## Modules
Terephthalate degradation, terephthalate => 3,4-dihydroxybenzoate (M00624)

## Functional classification
Enzymes > 1. Oxidoreductases > 1.3  Acting on the CH-CH group of donors > 1.3.1  With NAD+ or NADP+ as acceptor > 1.3.1.53  (3S,4R)-3,4-dihydroxycyclohexa-1,5-diene-1,4-dicarboxylate dehydrogenase
Dioxygenases [br01602.html] > Dioxygenases in aromatic ring cleavage

## Cross-references
GO: 0047120

## References
Sasoh M et al. Characterization of the terephthalate degradation genes of Comamonas sp. strain E6. Appl Environ Microbiol 72:1825-32 (2006) doi:10.1128/AEM.72.3.1825-1832.2006
Wang YZ et al. Molecular analysis of isophthalate and terephthalate degradation by Comamonas testosteroni YZW-D. Environ Health Perspect 103 Suppl 5:9-12 (1995) PMID:8565920
